Drug: Glutamine (USP)
KEGG drug D00015
Also called: L-Glutamine (JP19); Levoglutamide; Endari (TN); Nutrestore (TN)

Properties
  Formula: C5H10N2O3
  Exact mass: 146.0691
  Mol weight: 146.14

Efficacy
  Anti-ulcerative, Dietary supplement

Diseases
  Sickle cell disease

Class
  Gastrointestinal agent
  DG01975  Agents for peptic ulcer
  DG02008  Gastric mucosal protectant

Classification
  Anatomical Therapeutic Chemical (ATC) classification > A ALIMENTARY TRACT AND METABOLISM > A16 OTHER ALIMENTARY TRACT AND METABOLISM PRODUCTS > A16A OTHER ALIMENTARY TRACT AND METABOLISM PRODUCTS > A16AA Amino acids and derivatives > A16AA03 Glutamine
  USP drug classification > Genetic, Enzyme, or Protein Disorder: Replacement, Modifiers, Treatment > Glutamine
  Risk category of Japanese OTC drugs > Third-class OTC drugs > Inorganic and organic chemicals > L-Glutamine
  Drug groups > Gastrointestinal agent > DG01975  Agents for peptic ulcer > DG02008  Gastric mucosal protectant
  Drugs listed in the Japanese Pharmacopoeia > Chemicals
  New drug approvals in the USA [br08319.html] > New molecular entities and new therapeutic biological products
  New drug approvals in the USA, Europe and Japan [br08328.html] > Approval dates by FDA, EMA and PMDA

Comment
  Same as: C00064
  ATC code: A16AA03
  Product: D00015<US>
  Product (mixture): D04363<JP>

Cross-references
  CAS: 56-85-9
  PubChem: 7847083
  ChEBI: 18050
  PDB-CCD: GLN[PDBj]
  LigandBox: D00015
  NIKKAJI: J9.170G
